Caption: UL97 phosphorylates DREAM complex members (LIN52, p130, p107), Rb complex members (Rb, E2F3), and an MMB-interacting protein (FoxM1), each of which regulate transcription at different stages of the cell cycle.
Paper: Phosphorylation of transcriptional regulators in the retinoblastoma protein pathway by UL97, the viral cyclin-dependent kinase encoded by human cytomegalovirus. Satoko Iwahori, et al. Virology. ;512:95-103. PMC5653418, Figure 8
Pathway figure: Phosphorylation of transcriptional regulators in the retinoblastoma protein pathway by UL97, the viral cyclin-dependent kinase encoded by human cytomegalovirus
